misshapen/NIK-related kinase
KEGG ortholog K04413
Symbol: MINK
EC: 2.7.11.1

Functional classification
- KEGG Orthology (KO) > Brite Hierarchies > Protein families: metabolism > Protein kinases
- Enzymes > 2. Transferases > 2.7  Transferring phosphorus-containing groups > 2.7.11  Protein-serine/threonine kinases > 2.7.11.1  non-specific serine/threonine protein kinase
- Protein kinases > Serine/threonine kinases: STE group > STE20 family

Genes in model organisms
- Homo sapiens (human): MINK1
- Mus musculus (house mouse): Mink1
- Rattus norvegicus (rat): Mink1

References
- Dan I et al. Molecular cloning of MINK, a novel member of mammalian GCK family kinases, which is up-regulated during postnatal mouse cerebral development. FEBS Lett 469:19-23 (2000) doi:10.1016/s0014-5793(00)01247-3
